Carboxypeptidase B2 (gene CPB2, UniProt Q2KIG3, BMDBP01055)

Organism: Bos taurus
Type: enzyme
EC: 3.4.17.20
General function: Amino acid transport and metabolism
Specific function: Cleaves C-terminal arginine or lysine residues from biologically active peptides such as kinins or anaphylatoxins in the circulation thereby regulating their activities. Down-regulates fibrinolysis by removing C-terminal lysine residues from fibrin that has already been partially degraded by plasmin.

Associated metabolites:
Zinc